# gastric inhibitory polypeptide receptor
KEGG ortholog K04580
Symbol: GIPR

[Pathways]
- cAMP signaling pathway (map04024)
- Neuroactive ligand-receptor interaction (map04080)
- Hormone signaling (map04081)

[Functional classification]
- KEGG Orthology (KO) > Brite Hierarchies > Protein families: signaling and cellular processes > G protein-coupled receptors
- G protein-coupled receptors > Secretin receptor family > Gut peptide > Gastric inhibitory peptide (GIP)

[Genes in model organisms]
- Homo sapiens (human): GIPR
- Mus musculus (house mouse): Gipr
- Rattus norvegicus (rat): Gipr
- Danio rerio (zebrafish): gipr

[Cross-references]
- GO: 0016519
- TC: 9.A.14.4.5

[References]
- Yamada Y et al. Human gastric inhibitory polypeptide receptor: cloning of the gene (GIPR) and cDNA. Genomics 29:773-6 (1995) PMID:8575774
